Reaction: NADPH + KPR <-> Enzyme-ligand complex (SABIO-RK)

Escherichia coli: enzyme, panE (P0A9J4). Source: Crystal structure of Escherichia coli ketopantoate reductase in a ternary complex with NADP+ and pantoate bound: substrate recognition, conformational change, and cooperativity (PMID 17229734).
  KPR + NADPH => Enzyme-ligand complex
  NADPH + KPR => Enzyme-ligand complex